PAWR (PRKC, apoptosis, WT1, regulator)
Signalling relations curated in SPIKE. Organism: Homo sapiens.

- Interacts with: RRAS2 (IP) [PMID 16169070]; ATP5F1C (IP) [PMID 16169070]